A human gene variant entry

Variations:
- mutations; OmimVar: 605517

Networks:
- O-Glycan biosynthesis (nt06013)

Diseases:
- Muscular dystrophy-dystroglycanopathy type A (H00120)

The variant described above: B4GAT1 deficiency
KEGG variant 11041v1, Homo sapiens
Type: Loss of function
Gene: B4GAT1  beta-1,4-glucuronyltransferase 1

References:
- Shaheen R et al. A truncating mutation in B3GNT1 causes severe Walker-Warburg syndrome. Neurogenetics 14:243-5 (2013) doi:10.1007/s10048-013-0367-8
